The 4 TMS Archaeal Membrane Protein (4AMP) Family (TC 9.B.339)
============================================================

Transporter Classification Database family. Class 9: Incompletely Characterized Transport Systems; subclass 9.B: Putative transport proteins.

The 4 TMS Archaeal Membrane Protein (4AMP) Family

This family consists of archaeal protein of about 150 - 180 aas with 4 TMSs.